MNXR203842: reaction in the MetaNetX namespace

Reaction: 2 reduced [adrenodoxin] (MNXM1091352) + progesterone (MNXM730474) + O2 (MNXM735438) = 2 oxidized [adrenodoxin] (MNXM1091353) + 11beta-hydroxyprogesterone (MNXM1369116) + H2O (WATER)
Not balanced or not checked.
Compounds:
- reduced [adrenodoxin] (MNXM1091352; rheaG:9998)
- progesterone (MNXM730474; chebi:17026), C21H30O2, charge 0, SMILES CC(=O)[C@H]1CC[C@H]2[C@@H]3CCC4=CC(=O)CC[C@]4(C)[C@H]3CC[C@]12C
- O2 (MNXM735438; chebi:15379), O2, charge 0, SMILES O=O
- oxidized [adrenodoxin] (MNXM1091353; rheaG:9999)
- 11beta-hydroxyprogesterone (MNXM1369116; chebi:28247), C21H30O3, charge 0, SMILES CC(=O)[C@H]1CC[C@H]2[C@@H]3CCC4=CC(=O)CC[C@]4(C)[C@H]3[C@@H](O)C[C@]12C
- H2O (WATER; mnx:WATER), H2O, charge 0, SMILES [H]O[H]

The same reaction in each source database:
- Rhea 84067: progesterone + 2 reduced [adrenodoxin] + O2 + 2 H(+) = 11beta-hydroxyprogesterone + 2 oxidized [adrenodoxin] + H2O
